(4R)-carvone biosynthesis

Organisms with evidence: Mentha x piperita, Mentha spicata
Source: PlantCyc 17.0

Steps:
1. geranyl pyrophosphate => (4S)-limonene + pyrophosphate (EC 4.2.3.16; 4.2.3.16-RXN)
   enzyme: limonene synthase [Abies grandis], encoded by f-δsel1 (AG4); evidence: PMID 9442047. Note: δ-Selinene synthase is primarily involved in the biosynthesis of sesquiterpenes in Abies grandis (Grand Fir) but has been shown to produce a range of monoterpenes when incubated in the presence of geranyl diphosphate. Sesquiterpenes detected (in decreasing amounts): (+)-δ-selinene (25.3%), (E,E)-germacrene B (17.4%), guaia-6,9-diene (9.7%), germacrene A (6.7%), (+)-δ-amorphene (6.4%), germacrene C (3.4%), (-)-α-amorphene (2.7%), α-selinene (1.7%), (-)-β-caryophyllene (1.5%), (+)-δ-cadinene (1.4%), (Z,E)-germacrene B (1.3% tentative assignment), seli-3,7(11)-diene (1.2%), (-)-germacrene D (0.8%), α-humulene (0.7%), (S)-β-bisabolene (0.7%), sibirene (0.7%), α-guaiene (0.2%), (+)-α-cadinene (0.2%), α-ylangene (0.1%) and α-copaene (0.1%). Several additional unknown sesquiterpenes were detected in minor amounts (less than 1%). Monoterpenes detected (in decreasing amounts): (4S)-limonene (41.2%), (Z)-β-ocimene (22.4%), β-myrcene (15.1%), terpinolene (9.3%), (E)-β-ocimene (6.0%), α-terpinene (3.6%), γ-terpinene (2.4%) and several others detected in minor amounts (less than 1%).
   enzyme: limonene synthase [Abies grandis], encoded by g-lim1; evidence: PMID 9268308. Note: A cDNA clone was isolated from the stem tissue of Grand fir (Abies grandis) saplings. The cDNA cloned and expressed into E. coli where was tested for its terpene synthase activity in the presence of geranyl pyrophosphate, (2E,6E)-farnesyl pyrophosphate and geranylgeranyl pyrophosphate. Of the three tested substrates, only geranyl pyrophosphate amounted any detectable product. The main product catalyzed by the enzyme is (4S)-limonene, however, smaller amounts of (-)-β-pinene, (-)-α-pinene and (-)-β-phellandrene were also found [optical pure standards were not available for the confirmation of the β-phellandrene enantiomeric form; stereochemical considerations however suggested it to be in the (-)-(4S) form].
   enzyme: limonene synthase [Abies grandis], encoded by f-γhum (AG5); evidence: PMID 9442047. Note: γ-Humulene synthase is primarily involved in the biosynthesis of sesquiterpenes in Abies grandis (Grand Fir) but has been shown to produce a range of monoterpenes when incubated in the presence of geranyl diphosphate. Sesquiterpenes detected (in decreasing amounts): γ-humulene (28.6%), sibirene (15.1%), longifolene (11.8%), β-himachalene (7.2%), γ-himachalene (5.8%), α-himachalene (4.8%), (S)-β-bisabolene (3.9%), α-longipinene (3.4%), (+)-sativene (3.1%), α-ylangene (2.7%), β-gurjunene (2.0%), (E) γ-bisabolene (1.9%), β-longipinene (1.5%), (E)-β-farnesene (1.3%). A large number of sesquiterpenes produced in small amounts were also detected: α-cubebene (0.9%), (+)-δ-amorphene (0.5%), (-)-α-amorphene (0.5%), β-ylangene (0.3%), longicyclene (0.2%), α-cubebene (0.1%), (-)-β-cubebene (0.1%), α-copaene (0.1%), (Z,E)-germacrene B (0.1%), and cyclosativene (<0.1%). Twenty-six additional sesquiterpenes in amounts below 1% were detected. Monoterpenes detected (in decreasing amounts): (4S)-limonene (65%), terpinolene (21%), β-myrcene (9%), (E)-β-ocimene (5%) and several other detected in minor amounts (less than 1%).
   enzyme: limonene synthase [Mentha spicata], encoded by LC; evidence: PMID 8226816. Note: The committing step in the biosynthesis of monoterpenes in mint species is the cyclization of geranyl pyrophosphate to the olefin (-)-4S-limonene. This enzyme seemingly catalyzes a slow, possibly rate-limiting, step of monoterpene biosynthesis in Mentha.
   enzyme: limonene synthase [Mentha x piperita], gene not recorded; evidence: PMID 1559995. Note: The committing step in the biosynthesis of monoterpenes in mint species is the cyclization of geranyl pyrophosphate to the olefin (-)-4S-limonene. This enzyme seemingly catalyzes a slow, possibly rate-limiting, step of monoterpene biosynthesis in Mentha.
   enzyme: limonene synthase [Abies grandis], encoded by g-teo (AG9); evidence: PMID 10441373. Note: Terpinolene synthase is primarily involved in the biosynthesis of a range of monoterpenes in Abies grandis (Grand Fir). The monoterpenes detected were (in decreasing amounts): terpinolene (42%), (-)-α-pinene (18%), (4S)-limonene (11%), (-)-β-pinene (10%), and several other detected in minor amounts (less than 5%).
   enzyme: limonene synthase [Arabidopsis thaliana], encoded by TPS10 (AT2G24210); evidence: PMID 10700382. Note: Partial protein lacking the first 36 amino acids of the polypeptide. These 36 acids are postulated to be part of the targeting signal. Therefore the truncation does not affect the mature protein studied in E.coli. β-Myrcene is the main conversion product catalyzed by TPS10 (56%), followed by (E)-β-ocimene (20%) and minor amounts of cyclic monoterpenes (each less than 5%): limonene, 2-carene and tricyclene.
   enzyme: limonene synthase [Picea abies], encoded by TPS-Car; evidence: PMID 12602896. Note: A cDNA clone was isolated from young developing shoots and foliage of Norway spruce (Picea abies L. Karst). The cDNA cloned and expressed into E. coli where it was tested for its terpene synthase activity in the presence of geranyl pyrophosphate, (2E,6E)-farnesyl pyrophosphate and geranylgeranyl pyrophosphate. Of the three tested substrates, only geranyl pyrophosphate amounted any detectable product: (+)-3-carene (77.7%), terpinolene (11%), sabinene (5%), β-myrcene (3%), γ-terpinene (1%), (-)-α-pinene (0.9%), (-)-β-phellandrene (0.7%), α-terpinene (0.6%), (4S)-limonene (0.4%).
   enzyme: limonene synthase [Abies grandis], encoded by g-pin2 (AG11); evidence: PMID 10441373. Note: (-)-Limonene synthase/(-)-α-pinene synthase is primarily involved in the biosynthesis of a range of monoterpenes in Abies grandis (Grand Fir). The monoterpenes detected were (in decreasing amounts): (4S)-limonene (35%), (-)-α-pinene (24%), (-)-β-phellandrene (20%), (-)-β-pinene (11%), sabinene (10%), and several other detected in minor amounts (less than 5%).
   enzyme: (4S)-limonene synthase [Arabidopsis thaliana], encoded by AT3G25810
   enzyme: fenchol synthase [Ocimum basilicum], encoded by FES; evidence: PMID 15516500. Note: A cDNA clone was isolated from Ocimum bascilicum. This was recombinantly expressed in E.coli and the protein was characterized. The cDNA encodes a protein sequence which is 95.1% identitical to β-myrcene synthase. The gene was named FES and it catalyzes the formation of fenchol, a-pinene, limonene, and one additional unidentified monoterpene.
   enzyme: limonene synthase [Picea abies], encoded by TPS-Pin; evidence: PMID 15310829. Note: A cDNA clone was isolated from the shoots of Norway spruce (Picea abies L. Karst) seedlings. The cDNA cloned and expressed into E. coli where was tested for its terpene synthase activity in the presence of geranyl pyrophosphate, (2E,6E)-farnesyl pyrophosphate and geranylgeranyl pyrophosphate. Of the three tested substrates, only geranyl pyrophosphate amounted any detectable product. The enzyme predominantly catalyzed the formation (-)-β-pinene (57.1%), (-)-α-pinene (27.4%), (-)-β-phellandrene (11%), β-myrcene (2.1%), and trace amounts of (4R)-limonene (0.7%), (+)-α-pinene (0.7%), (+)-β-pinene (0.6%), (4S)-limonene (0.4%).
   enzyme: limonene synthase [Picea abies], encoded by TPS-Lim; evidence: PMID 15310829. Note: A cDNA clone was isolated from the shoots of Norway spruce (Picea abies L. Karst) seedlings. The cDNA cloned and expressed into E. coli where it was tested for its terpene synthase activity in the presence of geranyl pyrophosphate, (2E,6E)-farnesyl pyrophosphate and geranylgeranyl pyrophosphate. In the presence of geranyl pyrophosphate, the enzyme predominantly catalyzed the formation (4S)-limonene (87.8%) with small amount of β-myrcene (5.2%), (-)-α-pinene (4.4%), (4R)-limonene (2.1%), and (-)-β-pinene (0.5%).
   enzyme: limonene synthase [Abies grandis], encoded by g-cam (AG6); evidence: PMID 10441373. Note: (-)-(1S,4R)-Camphene synthase is primarily involved in the biosynthesis of a range of monoterpenes in Abies grandis (Grand Fir). The monoterpenes detected were (in decreasing amounts): (-)-camphene (54%), (-)-α-pinene (32%), (4S)-limonene (7%), and several other detected in minor amounts (less than 5%).
   enzyme: limonene synthase [Abies grandis], encoded by g-βphe (AG8); evidence: PMID 10441373. Note: (-)-(4S)-β-Phellandrene synthase is primarily involved in the biosynthesis of a range of monoterpenes in Abies grandis (Grand Fir). The monoterpenes detected were (in decreasing amounts): (-)-β-phellandrene (52%), (-)-β-pinene (34%), (-)-α-pinene (9%), (4S)-limonene (6%), and several other detected in minor amounts (less than 5%).
   enzyme: limonene synthase [Arabidopsis thaliana], encoded by TPS-Cin (AT3G25820); evidence: PMID 15299125. Note: The main product of the conversion of geranyl-PP by TPS-Cin is the monoterpene 1,8-cineole (52%). This enzyme is however also able to calalyze the biosynthesis of several additional monoterpenes, albeit in minor quantities: sabinene (14.5%), myrcene (13.3%), β-pinene (7.8%), limonene (4%), α-terpineol (2.4%), α-pinene (1.9%), terpinolene (0.8%) and α-thujene (0.6%).
2. (4S)-limonene + dioxygen + a reduced [NADPH-hemoprotein reductase] => (-)-trans-carveol + H2O + an oxidized [NADPH-hemoprotein reductase] (EC 1.14.14.51; --LIMONENE-6-MONOOXYGENASE-RXN)
   enzyme: (-)-(4S)-Limonene-6-hydroxylase [Mentha spicata], encoded by CYP71D18; evidence: PMID 10415126. Note: (-)-(4S)-Limonene-6-hydroxylase hydroxylates (-)-(4S)-limonene to (4R,6S)-trans-carveol, a precursor of (-)-carvone, responsible for the typical spearmint flavor. It belongs to Cytochrome P450 oxygenases ]|.
   enzyme: (-)-limonene-6-hydroxylase [Mentha x piperita], encoded by CYP71D18; evidence: PMID 10415126. Note: Limonene-3-hydroxylase is a cytochrome P450 oxygenase responsible for the hydroxylation at position C-6 of (-)-limonene to produce (-)-trans-carveol. This C-6 hydroxylation occurs early in and is characteristic of the monoterpenoid metabolism of spearmint.
   enzyme: (-)-limonene-6-hydroxylase [Perilla frutescens], encoded by GI:289466125; evidence: PMID 20079506. Note: A cDNA clone was isolated from peltate gland cells of Perilla frutescens trichomes. The cDNA was recombinantly expressed in E.coli and the protein was characterized. This protein was found to be a cytochrome P450 hydroxylase. The enzyme catalyzes hydroxylation of (-)-(4S)-limonene at the C3, C6 or C7 positions, resulting in the formation of (-)-trans-isopiperitenol (33%), (4R,6S)-trans-carveol (14%) and (-)-perillyl alcohol (53%), respectively.
3. (-)-trans-carveol + NADP+ => (-)-carvone + NADPH + H+ (EC 1.1.1.243; CARVEOL-DEHYDROGENASE-RXN)
   enzyme: (-)-isopiperitenol/(-)-carveol dehydrogenase [Mentha x piperita], gene not recorded; evidence: PMID 15734920. Note: Following hydroxylation of limonene at position C-3 or C-6 to form (-)-trans-isopiperitenol and (-)-trans- carveol, respectively, the enzyme (-)-isopiperitenol/(-)-carveol dehydrogenase (ISPD) converts the alcohol substrates to their corresponding ketones, i.e. (-)-isopiperitenone and (-)-carvone. This enzyme was shown to be active both in peppermint and spearmint, which has little consequence in planta since peppermint produces only isopiperitenol and spearmint only carveol. ISPD belongs to the ubiquitous SDR superfamily that exhibits diverse substrate utilization. A number of conserved motifs between members of this family and ISPD have been found of which the GXXXGXG coenzyme-binding motif and a conserved Asp at position 41 of ISPD is indicative of a preference for NAD(H) over NADP(H).

Genes (17): f-δsel1, g-lim1, f-γhum, LC, g-teo, TPS10, TPS-Car, g-pin2, AT3G25810, FES, TPS-Pin, TPS-Lim, g-cam, g-βphe, TPS-Cin, CYP71D18, GI:289466125

Identifier: PWY-5928
Pathway class: Monoterpenoid Biosynthesis
Linked pathways: geranyl pyrophosphate -> geranyl pyrophosphate biosynthesis
Expected taxonomic range: Lamiaceae
References: PMID 15542490, 9017926

Summary:
Carvone is a monocyclic monoterpene ketone, which is produced by over 70 different plants. It exists in two stereoisomeric forms; (-)-(R)-carvone, which is the main component in the essential oil of spearmint (Mentha spicata) (see menthol biosynthesis, and (+)-(S)-carvone, which is the main component in the essential oils of caraway (Carum carvi) and dill (Anethum graveolens). Both compounds are natural flavours widely applied by the flavour and fragrance industry. In plants, carvone is formed in a biosynthetic pathway from limonene via hydroxylation at the C6 position, forming carveol, and subsequent oxidation of carveol to carvone [PMID 9017926].
